A pathway in Canis familiaris.

How the pathway is wired:
- MA is linked to EGFR
- PLCG1 is linked to EGFR
- CAV2 -> NCK1
- CAV2 -> RASA1
- DOK2 -> RASA1
- HTT -> HIP1
- HRAS -> RAF1
- RAF1 -> RAF1 (dashed line)
- SH3KBP1 -> SH3GL2
- SH3KBP1 is linked to ITCH
- SH3KBP1 -> ASAP1
- CRK -> SOS1
- CBLB -> EGFR
- CBLB -> PLCG1
- EPN1 -> EPS15L1
- PTPN6 -> CTNND1
- PTPN6 -> PTPN6
- TNK2 -> CDC42 (LOC607535)
- TNK2 -> MCF2
- GRB2 -> MAP3K1
- MAP3K1 -> MAP2K1
- MAP2K1 -> MAP2K1
- MAP2K1 -> MAPK14
- PTPN11 -> PXN
- GAB1 -> GAB1 (dashed line)
- GAB1 -> PTPN11
- STAT3 -> PTK2B
- STAT1 -> STAT3
- PIK3C2B -> PTPN11
- PIK3C2B -> PIK3R1
- STAT3 -> NDUFA13
- STAT3 -> STAT3 (dashed line)
- STAT1 -> STAT1 (dashed line)
- STAT1 -> STAT1
- RIPK1 -> MAP3K14
- MAP3K3 -> MAP3K3
- STAT5A -> STAT5A (dashed line)
- PLD2 -> STXBP1
- MAP3K2 -> MAP3K2 (dashed line)
- PLD1 -> STXBP1
- MAPK7 -> GJA1
- MAPK7 -> YWHAB
- MAPK7 -> PTPRR
- PTPRR -> MAPK7
- CY -> STAT3
- CY -> NU
- D -> DUSP1
- DUSP1 -> DUSP1 (dashed line)
- MAP2K7 -> MAPK8
- MAPK1 -> CASP9
- MAPK3 (LOC486758) is linked to GAB1
- MAPK3 (LOC486758) -> MAPK14
- AKT1 is linked to STAT1
- AKT1 -> FOXO1
- MA -> MAPK1
- SMAD2 -> SMAD2 (dashed line)
- SMAD3 -> SMAD3 (dashed line)
- RPS6KA3 -> RPS6KA3 (dashed line)
- APPL1 -> RBBP7
- APPL1 -> APPL1 (dashed line)
- APPL2 -> MTA2
- MA -> ELK1
- JUND -> FOS
- JUN is linked to JUND
- JUN -> SP1
- KLF11 -> SIN3A
- TGIF -> LOC487309 (HDAC1)
- PM -> EN
- PM -> CY
- CY -> PM
- USP6NL -> RAB5A
- RALBP1 -> REPS1
- RALBP1 -> REPS2
- RALBP1 -> RALB
- ARF4 -> ARF4 (dashed line)
- SPRY2 -> PLSCR1
- PLCG2 -> PLCG2 (dashed line)
- PRKCA -> PRKCA (dashed line)
- PRKCA -> PLD2
- PRKCA -> PLD1
- PRKCB -> PEBP1
- PRKCG -> PEBP1
- STAT2 -> STAT2 (dashed line)
- MAP3K4 -> RAC1
- MAP3K4 -> CDC42 (LOC607535)
- PM -> NU
- ELF3 -> ELF3 (dashed line)
- EEF1A2 (EEF1A1) -> EEF1A2 (EEF1A1) (dashed line)
- EEF1A2 (EEF1A1) -> ZNF259 (ZPR1)
- ZNF259 (ZPR1) -> ZNF259 (ZPR1) (dashed line)
- NU -> CY
- LOC478799 (HAT1) -> HIST3H3
- MAP2K2 -> MAP2K2

Also drawn, without a connecting line: PIK3R3 (LOC100856339); PIK3CA; PIK3CB; PIK3CD; PIK3CG

Members (173): EGF, RAF1, HRAS, NRAS, SHOC2, PIK3R1, MAP3K2, GRB14, GRB2, GRB10, MAP3K3, SOS1, GRB7, PIK3R2, SHC1, LOC100856339, PIK3CA, PIK3CB, PIK3CD, PIK3CG, GAB1, GAB2, JAK1, STAT1, JAK2, STAT3, STAT5A, STAT2, STAT5B, MAP2K1, PRKCA, MAP3K1, PRKCZ, PRKD1, PRKCI, PRKCB, PRKCG, MAP2K2, MAP2K3, MAP2K5, MAP3K4, VAV1, VAV3, VAV2, MAPK7, MAPK1, LOC486758, ELK4, ELK1, MAPK8, MAP2K7, PTPRR, GJA1, YWHAB, WNK1, EGFR, KRT7, KRT8, KRT17, KRT18, SNRPD2, EPPK1, PLEC, PTPN12, PLSCR1, ERRFI1, DOK2, PITPNA, CBLC, CBLB, PLD2, PLD1, EPS15, EPS8, HTT, PIK3C2B, SH3BGRL, CSK, REPS2, RALBP1, RALB, REPS1, TNK2, ABI1, SOS2, DNM1, SH3GL3, LOC607535, SPRY2, JUND, FOS, CEBPA, MYC, CEBPB, PEBP1, KLF11, SIN3A, HDAC1, SH3KBP1, SH3GL2, JUN, SP1, AKT1, PTPN5, SNCA, RPS6KA1, RPS6KA3, RPS6KA2, AP2A1, WASL, CEACAM1, EEF1A1, APPL1, APPL2, MTA2, EPS15L1, EPN1, HIP1, RFXANK, MAPK14, TNIP1, RBBP7, ASAP1, STXBP1, CTNND1, PKN2, PAK1, SH2D3C, BCAR1, CASP9, RPS6KA5, SMAD2, SMAD3, ATF1, CREB1, FOXO1, PXN, ELF3, HAT1, CAMK2A, ITCH, ARAF, MCF2, ZPR1, PLCG1, PLCG2, PTPN6, SRC, CBL, CRK, CRKL, NDUFA13, RAC1, PTK2B, CAV1, CAV2, NCK1, NCK2, GIT1, RGS8, SOCS1, SOCS3, INPPL1, RAB5A, USP6NL, ARF4, RIPK1, MAP3K14, RALGDS, RASA1, PRKAR1A, PTPN11, DUSP1

This is the pathway: EGFR1 signaling pathway
Organism: Canis familiaris. WikiPathways WP1096.
This pathway was inferred from Homo sapiens pathway WP437(r21600)] with a 92% conversion rate.
Classified as: epidermal growth factor/neuregulin signaling pathway

The androgen receptor is a member of the nuclear receptor family of ligand activated transcription factors. These receptors bind to steroid hormones, thyroid hormone, retinoids and vitamin D among others, dimerize and bind to DNA. Its ligands include testosterone, dehydroepiandrosterone and androstenedione. Stimulation of the receptor activates the SMAD signaling module.

Source: http://www.netpath.org/pathways?path_id=NetPath_4

NetPath 4; cellmap:4 - EGFR1 Signaling Pathway.This cancer signaling pathway is available at Cancer Cell Map (http://cancer.cellmap.org) and NetPath (http://www.netpath.org) and is part of a collaborative project between the Computational Biology Center at Memorial Sloan-Kettering Cancer Center (http://cbio.mskcc.org), PandeyLab at Johns Hopkins University (http://pandeylab.igm.jhmi.edu) and Institute of Bioinformatics (http://www.ibioinformatics.org).  If you use this pathway, you must cite the Cancer Cell Map and NetPath websites until the pathway is published.

http://cancer.cellmap.org; http://www.netpath.org

Diagram labels: Accession Number : NetPath 4; cellmap:4; Receptor; Ligand; Molecule in the pathway; Proteins in a complex interaction; Enzyme complex; (Protein-protein interaction); Reaction through unknown mechanisms/molecules; Autophosphorylation; Autodephosphorylation; Acetylation; Deacetylation; Glycosylation; Methylation; Demethylation; Palmitoylation; Phosphorylation; Dephosphorylation; Proteolytic cleavage; Sumoylation; Desumoylation; Ubiquitination; Deubiquitination; Activation; Inhibition; Recruitment; Control; Translocation; Cytoplasm; Extracellular; Endosome; Endoplasmic reticulum; Golgi apparatus; Mitochondrion; Nucleus; Plasma membrane
References:
- Hornberg JJ et al. (2005) Control of MAPK signalling: from complexity to what really matters. Oncogene. PMID 16007170